Ortholog: pancreatic elastase I
KEGG ortholog K01326
Symbol: CELA1
EC: 3.4.21.36

[Functional classification]
KEGG Orthology (KO) > Brite Hierarchies > Protein families: metabolism > Peptidases and inhibitors
Enzymes > 3. Hydrolases > 3.4  Acting on peptide bonds (peptidases) > 3.4.21  Serine endopeptidases > 3.4.21.36  pancreatic elastase
Peptidases and inhibitors > Serine peptidases > Family S1: chymotrypsin family

[Genes in model organisms]
Homo sapiens (human): CELA1
Mus musculus (house mouse): Cela1
Rattus norvegicus (rat): Cela1
Danio rerio (zebrafish): cela1.2, cela1.3, cela1.6, cela1.4

[References]
Talas U et al. Human elastase 1: evidence for expression in the skin and the identification of a frequent frameshift polymorphism. J Invest Dermatol 114:165-70 (2000) doi:10.1046/j.1523-1747.2000.00825.x
